GJD3 (Homo sapiens): relations recorded in Comparative Toxicogenomics Database
This database curates links between chemicals and genes. Its gene-to-gene pairs are inferred by rule, often only because both genes are linked to the same chemical, so the cited papers may not show a direct effect.

GJD3 has its expression controlled by TGFB1 [PMID 30165855].
GJD3 is affected by 17beta-estradiol [PMID 30165855]; 4,4'-sulfonyldiphenol [PMID 27685785]; N(alpha)-methyl-L-tryptophan [PMID 31054353]; Resveratrol [PMID 23557933]; amiodarone [PMID 19774075]; benzo[e]pyrene [PMID 30157460]; cisplatin [PMID 27392435]; entinostat [PMID 27188386]; methapyrilene [PMID 30157460]; nickel atom [PMID 24768652]; propanal [PMID 26079696]; triclosan [PMID 30510588]; urethane [PMID 28818685]; valproic acid [PMID 17963808, 23179753, 25979313, 28001369, 29154799].